EC 1.10.3.2: laccase (BRENDA) (part 14 of 24)
Reaction: 4 benzenediol +

Protein in Bacillus amyloliquefaciens: studied in [Forootanfar 2016, Guan 2018]; A0A6C0GY11 [Khatami 2022, Wang 2020]
Substrates and products in Bacillus amyloliquefaciens: 2,2'-azino-bis(3-ethylbenzothiazoline-6-sulfonic acid) + O2 -> ? [Wang 2020]; 2,6-dimethoxyphenol + O2 -> ? [Wang 2020]; Adizol black B + O2 -> ? (decolorization with 2,2'-azino-bis(3-ethylbenzothiazoline-6-sulfonic acid), acetosyringone or syringaldehyde as mediator) [Wang 2020]; Azophloxine + O2 -> ? (decolorization with 2,2'-azino-bis(3-ethylbenzothiazoline-6-sulfonic acid), acetosyringone or syringaldehyde as mediator) [Wang 2020]; Congo Red + O2 -> ? (decolorization with 2,2'-azino-bis(3-ethylbenzothiazoline-6-sulfonic acid), acetosyringone or syringaldehyde as mediator) [Wang 2020]; Crystal violet + O2 -> ? (decolorization with 2,2'-azino-bis(3-ethylbenzothiazoline-6-sulfonic acid), acetosyringone or syringaldehyde as mediator) [Wang 2020]; indigo carmine + O2 -> ? (decolorization with 2,2'-azino-bis(3-ethylbenzothiazoline-6-sulfonic acid), acetosyringone or syringaldehyde as mediator) [Wang 2020]; Malachite Green + O2 -> ? (decolorization with 2,2'-azino-bis(3-ethylbenzothiazoline-6-sulfonic acid), acetosyringone or syringaldehyde as mediator) [Wang 2020]; Reactive blue 19 + O2 -> ? (decolorization with 2,2'-azino-bis(3-ethylbenzothiazoline-6-sulfonic acid), acetosyringone or syringaldehyde as mediator) [Wang 2020]; Reactive blue 5 + O2 -> ? (decolorization with 2,2'-azino-bis(3-ethylbenzothiazoline-6-sulfonic acid), acetosyringone or syringaldehyde as mediator) [Wang 2020]; Remazol Brilliant Blue R + O2 -> ? (decolorization with 2,2'-azino-bis(3-ethylbenzothiazoline-6-sulfonic acid), acetosyringone or syringaldehyde as mediator) [Wang 2020]
Metals and ions in Bacillus amyloliquefaciens: copper (multicopper enzyme) [Guan 2018]; copper (copper-containing enzyme) [Wang 2020]; MgCl2 (0.5 mM, 1.08fold activation) [Wang 2020]
Inhibitors (-) in Bacillus amyloliquefaciens: 2-mercaptoethanol (0.1 mM, 65.5% inhibition) [Wang 2020]; BaCl2 (5 mM, 10% inhibition) [Wang 2020]; CoCl2 (5 mM, 19% inhibition) [Wang 2020]; DTT (0.1 mM, complete inhibition) [Wang 2020]; EDTA (5 mM, 51.5% inhibition) [Wang 2020]; FeCl3 (5 mM, 14% loss of activity) [Wang 2020]; FeSO4 (5 mM, complete loss of activity) [Wang 2020]; L-cysteine (0.5 mM, 67% inhibition) [Wang 2020]; MnCl2 (5 mM, 90% loss of activity) [Wang 2020]; NaCl (10 mM, 20% inhibition. 500 mM, 63% inhibition. 1000 mM, complete loss of activity) [Wang 2020]; NiSO4 (5 mM, 4% inhibition) [Wang 2020]; SDS (5 mM, 17% inhibition) [Wang 2020]
Function in Bacillus amyloliquefaciens: physiological function (the enzyme is involved in the production of brownish spore pigment) [Forootanfar 2016]
Variants in Bacillus amyloliquefaciens: D501G (better stability and catalytic efficiency than wild-type enzyme) [Guan 2018]
Molecular weight in Bacillus amyloliquefaciens: 65000 Da [Forootanfar 2016]; 58000 Da (calculated from sequence, SDS-PAGE) [Wang 2020]
pH optimum in Bacillus amyloliquefaciens: 5.5 (substrate: 2,2'-azino-bis(3-ethylbenzothiazoline-6-sulfonic acid)) [Wang 2020]; 7 (substrate: 2,6-dimethoxyphenol) [Wang 2020]
pH range in Bacillus amyloliquefaciens: 4-7 (pH 4.0: about 35% of maximal activity, pH 7.0: about 55% of maximal activity, substrate: 2,2'-azino-bis(3-ethylbenzothiazoline-6-sulfonic acid)) [Wang 2020]; 6-9 (pH 6.0: about 75% of maximal activity, pH 9.0: about 50% of maximal activity, substrate: 2,6-dimethoxyphenol) [Wang 2020]
Temperature optimum in Bacillus amyloliquefaciens: 80 °C (substrate: 2,2'-azino-bis(3-ethylbenzothiazoline-6-sulfonic acid) or 2,6-dimethoxyphenol) [Wang 2020]
pH stability in Bacillus amyloliquefaciens: 3-9 (stable up to when using the substrate 2,2'-azino-bis(3-ethylbenzothiazoline-6-sulfonic acid)) [Wang 2020]
Thermal stability in Bacillus amyloliquefaciens: 60 °C (stable up to when using the substrate 2,2'-azino-bis(3-ethylbenzothiazoline-6-sulfonic acid)) [Wang 2020]
Cloning in Bacillus amyloliquefaciens: expression in Escherichia coli [Wang 2020]
Application in Bacillus amyloliquefaciens: environmental protection (laccases are very important in removing environmental pollutants. Detoxification from wastewater) [Khatami 2022]; industry (application of laccases in chemical processes and industrial usages, such as bioremediation, nanobiotechnology, woodworking industries, bleaching of paper pulp, dyeing in the textile industry) [Khatami 2022]; environmental protection (the enzyme is an ideal candidate for lots of biotechnological and industrial applications due to its stability in the extreme conditions) [Wang 2020]
Names used in Bacillus amyloliquefaciens: Benzenediol:oxygen oxidoreductase [Guan 2018]; CotA-laccase [Wang 2020]

Protein in Lentinus tigrinus: studied in [Quaratino 2007]; lcc1 (Q5EBY5) (fragment) [Ferraroni 2007]
Substrates and products in Lentinus tigrinus: 1-hydroxybenzotriazole + O2 -> ? [Quaratino 2007]; 2,2'-azinobis(3-ethylbenzothiazoline-6-sulfonic acid) + O2 -> ? [Quaratino 2007]; 2,2,6,6-tetramethylpiperidin-N-oxide radical + O2 -> ? [Quaratino 2007]; 2,6-dimethoxyphenol + O2 -> 3,3',5,5'-tetramethoxy-4-diphenoquinone + H2O (product: i.e. cerulignone) [Quaratino 2007]; 2-methoxyphenol + O2 -> ? [Quaratino 2007]; 4-methoxyphenol + O2 -> ? [Quaratino 2007]; 4-methyl catechol + O2 -> ? [Quaratino 2007]; catechol + O2 -> ? [Quaratino 2007]; substrate specificity, overview [Quaratino 2007]; violuric acid + O2 -> ? [Quaratino 2007]
Metals and ions in Lentinus tigrinus: Cu2+ (presence of type-1 site and type-3 binuclear copper in the bright blue colored purified enzyme) [Quaratino 2007]; copper (multicopper oxidase) [Ferraroni 2007]
kcat in Lentinus tigrinus: 2.6 s-1 for 1-hydroxybenzotriazole (pH 3.8, 55°C) [Quaratino 2007]; 7.8 s-1 for 2,2,6,6-tetramethylpiperidin-N-oxide radical (pH 3.8, 55°C) [Quaratino 2007]; 8.4 s-1 for violuric acid (pH 3.8, 55°C) [Quaratino 2007]; 17.7 s-1 for 2,6-dimethoxyphenol (pH 3.8, 55°C) [Quaratino 2007]; 22.8 s-1 for 2-methoxyphenol (pH 3.8, 55°C) [Quaratino 2007]; 34.4 s-1 for catechol (pH 3.8, 55°C) [Quaratino 2007]; 36.3 s-1 for 4-methoxyphenol (pH 3.8, 55°C) [Quaratino 2007]; 93.9 s-1 for 4-methyl catechol (pH 3.8, 55°C) [Quaratino 2007]; 365.6 s-1 for 2,6-dimethoxyphenol (pH 3.8, 55°C) [Quaratino 2007]
Specific activity in Lentinus tigrinus: 1.71 µmol/min/mg (crude extracellular enzyme in culture) [Quaratino 2007]; 317 µmol/min/mg (purified enzyme) [Quaratino 2007]
Localisation in Lentinus tigrinus: extracellular [Quaratino 2007]
Source tissue in Lentinus tigrinus: produced in a bubble column reactor using glucose-containing medium supplemented with 2,5-xylidine under conditions of nitrogen sufficiency [Quaratino 2007]
Post-translational modification in Lentinus tigrinus: glycoprotein (6.9% N-glycosylation of the high mannose type, lectin-binding assays) [Quaratino 2007]
Subunits in Lentinus tigrinus: monomer (1 * 68500, SDS-PAGE) [Quaratino 2007]
Molecular weight in Lentinus tigrinus: 68500 Da (1 * 68500, SDS-PAGE) [Quaratino 2007]; 69100 Da (gel filtration) [Quaratino 2007]
pH optimum in Lentinus tigrinus: 3.7-3.8 [Quaratino 2007]
pH range in Lentinus tigrinus: 2.5-6.5 (3% of maximal activity at pH 6.5, pH-activity profile at 30°C) [Quaratino 2007]
Temperature optimum in Lentinus tigrinus: 55 °C [Quaratino 2007]
Temperature range in Lentinus tigrinus: 25-55 °C (temperature-activity profile at pH 3.8) [Quaratino 2007]
pI in Lentinus tigrinus: 3.15 (isoelectric focusing) [Quaratino 2007]
Thermal stability in Lentinus tigrinus: 50 °C (purified enzyme, half-life: 281 min) [Quaratino 2007]; 60 °C (purified enzyme, half-life: 25 min) [Quaratino 2007]; 70 °C (purified enzyme, half-life: 4 min) [Quaratino 2007]
Crystal structure in Lentinus tigrinus: sitting drop vapor diffusion method, crystal strcuture is solved at 1.5 A [Ferraroni 2007]
Purification in Lentinus tigrinus: native enzyme 16.7fold from strain 577.79 by ultrafiltration, anion exchange chromatography, and gel filtration to homogeneity [Quaratino 2007]
Names used in Lentinus tigrinus: blue laccase [Ferraroni 2007]

Protein in Carica papaya: studied in [Jaiswal 2015]
Substrates and products in Carica papaya: 2,2-azino-bis-(3-ethylbenzthiazoline-6-sulfonic acid) + O2 -> ? [Jaiswal 2015]; 2-benzoquinone + O2 -> ? [Jaiswal 2015]; catechol + O2 -> ? [Jaiswal 2015]; hydroquinone + O2 -> ? [Jaiswal 2015]
Metals and ions in Carica papaya: Ca2+ (activates laccase in a concentration-dependent manner (0.1-10 mM)) [Jaiswal 2015]; Cd2+ (activates laccase in a concentration-dependent manner (0.1-10 mM)) [Jaiswal 2015]; Co2+ (activates laccase in aconcentration-dependent manner up to 1 mM) [Jaiswal 2015]; Cu2+ (activates laccase in aconcentration-dependent manner up to 1 mM) [Jaiswal 2015]; Fe2+ (activates laccase in aconcentration-dependent manner up to 1 mM) [Jaiswal 2015]; Mn2+ (activates laccase in a concentration-dependent manner (0.1-10 mM)) [Jaiswal 2015]; Na+ (exhibits activation of laccase up to 1 mM beyond which it exhibited inhibition of laccase activity) [Jaiswal 2015]
Activators (+) in Carica papaya: dithiothreitol (activates laccase at lower concentration (0.1 mM) while inhibites the enzyme at concentrations beyond 0.1 mM in a concentration-dependent manner with complete inhibition inactivity at 10 mM) [Jaiswal 2015]
Inhibitors (-) in Carica papaya: dithiothreitol (activates laccase at lower concentration (0.1 mM) while inhibits the enzyme at concentrations beyond 0.1 mM in a concentration-dependent manner with complete inhibition of activity at 10 mM) [Jaiswal 2015]; EDTA [Jaiswal 2015]; Hg2+ (concentration-dependent inhibition up to 1 mM) [Jaiswal 2015]; Na+ (exhibits activation of laccase up to 1 mM beyond which it exhibits inhibition of laccase activity) [Jaiswal 2015]; SDS [Jaiswal 2015]
KM in Carica papaya: 0.04 mM for 2,2-azino-bis-(3-ethylbenzthiazoline-6-sulfonic acid) (pH 7.5, 37°C) [Jaiswal 2015]; 1.48 mM for catechol (pH 7.5, 37°C) [Jaiswal 2015]; 11.33 mM for hydroquinone (pH 7.5, 37°C) [Jaiswal 2015]
kcat in Carica papaya: 0.00403 s-1 for 2,2-azino-bis-(3-ethylbenzthiazoline-6-sulfonic acid) (pH 7.5, 37°C) [Jaiswal 2015]; 0.0165 s-1 for catechol (pH 7.5, 37°C) [Jaiswal 2015]; 0.051 s-1 for hydroquinone (pH 7.5, 37°C) [Jaiswal 2015]
kcat/KM in Carica papaya: 0.0045 mM-1 s-1 for hydroquinone (pH 7.5, 37°C) [Jaiswal 2015]; 0.011 mM-1 s-1 for catechol (pH 7.5, 37°C) [Jaiswal 2015]; 0.1 mM-1 s-1 for 2,2-azino-bis-(3-ethylbenzthiazoline-6-sulfonic acid) (pH 7.5, 37°C) [Jaiswal 2015]
Specific activity in Carica papaya: 41.3 µmol/min/mg (pH 7.5, 37°C) [Jaiswal 2015]
Source tissue in Carica papaya: leaf [Jaiswal 2015]
Subunits in Carica papaya: hexamer (2 * 52000 + 2 * 45000 + 1 * 38000 + 1 * 25000, SDS-PAGE) [Jaiswal 2015]
Molecular weight in Carica papaya: 260000 Da (gel filtration) [Jaiswal 2015]
pH optimum in Carica papaya: 6 (non-phenolic substrate: 2,2-azino-bis-(3-ethylbenzthiazoline-6-sulfonic acid)) [Jaiswal 2015]; 8 (phenolic substrate: catechol) [Jaiswal 2015]
pH range in Carica papaya: 7.5-9 (pH 7.5: about 65% of maximal activity, pH 9.0: 72% of maximal activity) [Jaiswal 2015]
Temperature optimum in Carica papaya: 70 °C [Jaiswal 2015]
Temperature range in Carica papaya: 40-90 °C (40°C: about 60% of maximalm activity, 90°C: about 75% of maximal activity) [Jaiswal 2015]
pH stability in Carica papaya: 6.5-9 (24 h, 37°C, the enzyme retains more than 75% of initial activity) [Jaiswal 2015]
Thermal stability in Carica papaya: 50 °C (1 h, 25% loss of activity) [Jaiswal 2015]; 60 °C (1 h, 18% loss of activity) [Jaiswal 2015]; 70 °C (1 h, 47% loss of activity) [Jaiswal 2015]; 80 °C (1 h, complete loss of activity) [Jaiswal 2015]
Purification in Carica papaya: two step procedure: heat treatment (at 70°C) and Con-A affinity chromatography [Jaiswal 2015]

Protein in Leucaena leucocephala: studied in [Jaiswal 2014]
Substrates and products in Leucaena leucocephala: 2,2'-azino-bis-(3-ethylbenzthiazoline-6-sulfonic acid) + O2 -> ? [Jaiswal 2014]; catechol + O2 -> ? [Jaiswal 2014]; hydroquinone + O2 -> ? [Jaiswal 2014]
Metals and ions in Leucaena leucocephala: Ca2+ (1 mM, 1.3fold activation) [Jaiswal 2014]; Cd2+ (5 mM, 1.9fold activation) [Jaiswal 2014]; Cu2+ (1 mM, 1.3fold activation) [Jaiswal 2014]; Fe2+ (1 mM, 1.9fold activation) [Jaiswal 2014]; Mn2+ (10 mM, 4.3fold activation) [Jaiswal 2014]; Na+ (1 mM, 1.4fold activation) [Jaiswal 2014]
Inhibitors (-) in Leucaena leucocephala: Benzene (1 h, 20% loss of activity by 20% (v/v), 40% loss of activity by 50% (v/v)) [Jaiswal 2014]; chloroform (1 h, 20% loss of activity by 20% (v/v), 65% loss of activity by 50% (v/v)) [Jaiswal 2014]; Co2+ (1 mM, 63% inhibition) [Jaiswal 2014]; dimethyl sulfoxide (1 h, 10% loss of activity by 20% (v/v), 40% loss of activity by 50% (v/v)) [Jaiswal 2014]; dithiothreitol (5 mM, 81% inhibition) [Jaiswal 2014]; EDTA (1 mM, 95% inhibition) [Jaiswal 2014]; ethanol (1 h, 20% loss of activity by 20% (v/v), 45% loss of activity by 50% (v/v)) [Jaiswal 2014]; Hg2+ (1 mM, 50% inhibition) [Jaiswal 2014]; Isopropanol (1 h, 40% loss of activity by 20% (v/v), 65% loss of activity by 50% (v/v)) [Jaiswal 2014]; methanol (1 h, 20% loss of activity by 20% (v/v), 60% loss of activity by 50% (v/v)) [Jaiswal 2014]; N,N-Dimethylformamide (1 h, 10% loss of activity by 20% (v/v), 40% loss of activity by 50% (v/v)) [Jaiswal 2014]; SDS (10 mM, 89% inhibition) [Jaiswal 2014]
KM in Leucaena leucocephala: 1.24 mM for catechol (pH 7.0 37°C) [Jaiswal 2014]; 1.92 mM for hydroquinone (pH 7.0 37°C) [Jaiswal 2014]; 6.86 mM for 2,2'-azino-bis-(3-ethylbenzthiazoline-6-sulfonic acid) (pH 7.0 37°C) [Jaiswal 2014]
kcat in Leucaena leucocephala: 0.042 s-1 for catechol (pH 7.0 37°C) [Jaiswal 2014]; 0.058 s-1 for 2,2'-azino-bis-(3-ethylbenzthiazoline-6-sulfonic acid) (pH 7.0 37°C) [Jaiswal 2014]; 0.23 s-1 for hydroquinone (pH 7.0 37°C) [Jaiswal 2014]
kcat/KM in Leucaena leucocephala: 0.034 mM-1 s-1 for catechol (pH 7.0 37°C) [Jaiswal 2014]; 0.12 mM-1 s-1 for hydroquinone (pH 7.0 37°C) [Jaiswal 2014]; 118.28 mM-1 s-1 for 2,2'-azino-bis-(3-ethylbenzthiazoline-6-sulfonic acid) (pH 7.0 37°C) [Jaiswal 2014]
Specific activity in Leucaena leucocephala: 58.5 µmol/min/mg (pH 7.0 37°C) [Jaiswal 2014]
Source tissue in Leucaena leucocephala: leaf [Jaiswal 2014]
Subunits in Leucaena leucocephala: heterodimer (1 * 100000 + 1 * 120000, SDS-PAGE) [Jaiswal 2014]
Molecular weight in Leucaena leucocephala: 220000 Da (gel filtration) [Jaiswal 2014]
pH optimum in Leucaena leucocephala: 7 [Jaiswal 2014]
pH range in Leucaena leucocephala: 6-9 (pH 6.0: about 40% of maximal activity, pH 9.0: about 60% of maximal activity) [Jaiswal 2014]
Temperature optimum in Leucaena leucocephala: 80 °C [Jaiswal 2014]
Temperature range in Leucaena leucocephala: 50-90 °C (rapid increase in laccase activity from 50°C to 80°C followed by a decline inlaccase activity of approximately 26% at 90°C) [Jaiswal 2014]
pH stability in Leucaena leucocephala: 6-9 (the enzyme retains more than 80% of its activity at within 24 h at 37°C) [Jaiswal 2014]
Application in Leucaena leucocephala: environmental protection (laccase can be efficiently used to decolorize synthetic dye and is a suitable candidate for the treatment of wastewater from industrial effluents) [Jaiswal 2014]

Protein in Athelia rolfsii: isozymes SRL1, induced by 2,5-xylidine with culture medium [Ryan 2003]
Substrates and products in Athelia rolfsii: 2,2'-azinobis(3-ethylbenzothiazoline-6-sulfonic acid) + O2 -> ? + H2O (82% of activity with syringaldazine) [Ryan 2003]; 2,6-dimethoxyphenol + O2 -> ? + H2O (60% of activity with syringaldazine) [Ryan 2003]; catechol + O2 -> ? + H2O (11% of activity with syringaldazine) [Ryan 2003]; Diamond Black PV 200 + ? -> 2-amino-1-phenol-4-sulfonic acid + 1,5-naphthalenediol + ? (i.e. Mordant Black 9, Eriochrome Black PV, wool azo dye) [Ryan 2003]; guaiacol + O2 -> ? + H2O (21% of activity with syringaldazine) [Ryan 2003]; Indigo + ? -> ? (textile dye) [Ryan 2003]; Lancet Marine Blue + ? -> ? (textile dye) [Ryan 2003]; lignin sulfonic acid + O2 -> ? + H2O (0.9% of activity with syringaldazine) [Ryan 2003]; pyrogallol + O2 -> ? + H2O (7% of activity with syringaldazine) [Ryan 2003]; Remazol Brilliand Red + ? -> ? (textile dye) [Ryan 2003]; syringaldazine + O2 -> ? [Ryan 2003]
Inhibitors (-) in Athelia rolfsii: diethyldithiocarbamate (50% inhibition at 1.2 mM) [Ryan 2003]; EDTA (50% inhibition at about 300 mM) [Ryan 2003]; ethanol (50% inhibition at 36%) [Ryan 2003]; L-cysteine (50% inhibition at 0.52 mM) [Ryan 2003]; methanol (50% inhibition at 37%) [Ryan 2003]; Sodium azide (50% inhibition at 0.009 mM) [Ryan 2003]; sodium bromide (50% inhibition at 195 mM) [Ryan 2003]; sodium chloride (50% inhibition at 52 mM) [Ryan 2003]; Sodium fluoride (50% inhibition at 0.08 mM) [Ryan 2003]; thiamine (50% inhibition at 0.95 mM) [Ryan 2003]; thioglycolic acid (50% inhibition at 0.5 mM) [Ryan 2003]
KM in Athelia rolfsii: 0.0168 mM for Diamond Black PV 200 (25°C, pH 4.5) [Ryan 2003]
kcat in Athelia rolfsii: 80.4 s-1 for Diamond Black PV 200 (25°C, pH 4.5) [Ryan 2003]
Specific activity in Athelia rolfsii: 14.7 µmol/min/mg (25°C, pH 4.5) [Ryan 2003]
Source tissue in Athelia rolfsii: sclerotium [Ryan 2003]
Subunits in Athelia rolfsii: x * 59000, SDS-PAGE [Ryan 2003]
Molecular weight in Athelia rolfsii: 59000 Da (x * 59000, SDS-PAGE) [Ryan 2003]
pH optimum in Athelia rolfsii: 2.4 [Ryan 2003]
Temperature optimum in Athelia rolfsii: 62 °C [Ryan 2003]
pI in Athelia rolfsii: 4.9 (isoelectric focusing) [Ryan 2003]
pH stability in Athelia rolfsii: 2.5 (30°C, 8 min, 50% residual activity) [Ryan 2003]; 3 (30°C, 12 min, 50% residual activity) [Ryan 2003]; 4 (18°C, 1 week, 50% residual activity) [Ryan 2003]
Thermal stability in Athelia rolfsii: 60 °C (pH 4.5, 60 min, 50% residual activity) [Ryan 2003]; 80 °C (pH 4.5, less than 2 min, 50% residual activity) [Ryan 2003]
Purification in Athelia rolfsii: isozyme SRL1 [Ryan 2003]
Application in Athelia rolfsii: degradation (use of enzyme to decolourize textile dye) [Ryan 2003]
Names used in Athelia rolfsii: SRL1 [Ryan 2003]

Protein in Manduca sexta: Q8I8Y0 [Dittmer 2009]
Substrates and products in Manduca sexta: 2,2'-azino-bis(3-ethylbenzthiazoline-6-sulfonic acid) + O2 -> ? [Dittmer 2009]; hydroquinone + O2 -> ? [Dittmer 2009]; no activity with L-tyrosine [Dittmer 2009]; N-acetyldopamine + O2 -> ? [Dittmer 2009]; N-beta-alanyldopamine + O2 -> ? [Dittmer 2009]; syringaldazine + O2 -> ? [Dittmer 2009]
Metals and ions in Manduca sexta: Cu2+ (a multicopper oxidase) [Dittmer 2009]
KM in Manduca sexta: the enzyme shows typical MichaelisMenten kinetics, overview [Dittmer 2009]; 0.43 mM for N-acetyldopamine (pH 5.0-5.5, recombinant N-terminally truncated enzyme) [Dittmer 2009]; 0.46 mM for N-acetyldopamine (pH 5.0-5.5, recombinant full-length enzyme) [Dittmer 2009]; 0.47 mM for N-beta-alanyldopamine (pH 5.0-5.5, native enzyme) [Dittmer 2009]; 0.63 mM for N-acetyldopamine (pH 5.0-5.5, native enzyme) [Dittmer 2009]; 1.9 mM for N-beta-alanyldopamine (pH 5.0-5.5, recombinant full-length enzyme) [Dittmer 2009]
kcat in Manduca sexta: 1.33 s-1 for N-acetyldopamine (pH 5.0-5.5, recombinant N-terminally truncated enzyme) [Dittmer 2009]; 1.67 s-1 for N-acetyldopamine (pH 5.0-5.5, recombinant full-length enzyme) [Dittmer 2009]; 3 s-1 for N-beta-alanyldopamine (pH 5.0-5.5, native enzyme) [Dittmer 2009]; 3.33 s-1 for N-beta-alanyldopamine (pH 5.0-5.5, recombinant full-length enzyme) [Dittmer 2009]; 4.83 s-1 for N-acetyldopamine (pH 5.0-5.5, native enzyme) [Dittmer 2009]
Specific activity in Manduca sexta: 0.017 µmol/min/mg (native enzyme in pharate pupa and pupal wing) [Dittmer 2009]; 0.41 µmol/min/mg (purified native enzyme, substrate syringaldazine) [Dittmer 2009]; 4.02 µmol/min/mg (purified native enzyme, substrate 2,2'-azinobis(3-ethylbenzo-6-thiazolinesulfonic) acid) [Dittmer 2009]; 4.18 µmol/min/mg (purified native enzyme, substrate N-beta-alanyldopamine-alanyldopamine) [Dittmer 2009]; 5.01 µmol/min/mg (purified native enzyme, substrate N-acetyldopamine) [Dittmer 2009]; 10.06 µmol/min/mg (purified native enzyme, substrate hydrochinone) [Dittmer 2009]
Function in Manduca sexta: physiological function (the enzyme is involved in cuticle sclerotization) [Dittmer 2009]
Source tissue in Manduca sexta: laccase-2 is expressed in an active form rather than as a zymogen [Dittmer 2009]; pharate pupal cuticle [Dittmer 2009]; pupal wing cuticle [Dittmer 2009]
Post-translational modification in Manduca sexta: glycoprotein [Dittmer 2009]; laccase-2 is expressed in an active form rather than as a zymogen [Dittmer 2009]
Subunits in Manduca sexta: x * 90000, full-length enzyme, SDS-PAGE, x * 70000, recombinant N-terminally truncated enzyme, SDS-PAGE [Dittmer 2009]; peptide mass fingerprinting analysis, mass spectrometry, overview [Dittmer 2009]
Molecular weight in Manduca sexta: 70000 Da (x * 90000, full-length enzyme, SDS-PAGE, x * 70000, recombinant N-terminally truncated enzyme, SDS-PAGE) [Dittmer 2009]; 90000 Da (x * 90000, full-length enzyme, SDS-PAGE, x * 70000, recombinant N-terminally truncated enzyme, SDS-PAGE) [Dittmer 2009]
pH optimum in Manduca sexta: 5-5.5 [Dittmer 2009]
pH range in Manduca sexta: 4-8 (pH profiles of native and recombinant enzymes, overview) [Dittmer 2009]
Cloning in Manduca sexta: expression of full-length and amino-terminally truncated laccase-2, both showing lower activity than the native enzyme [Dittmer 2009]
Purification in Manduca sexta: native enzyme from the pharate pupal cuticle to homogeneity [Dittmer 2009]
Names used in Manduca sexta: laccase-2 [Dittmer 2009]

Protein in Sporothrix carnis: studied in [Olajuyigbe 2017]
Substrates and products in Sporothrix carnis: 2,2'-azino-bis-(3-ethylbenzthiazoline-6-sulfonic acid) + O2 -> ? [Olajuyigbe 2017]; 4-methylcatechol + O2 -> ? (98% of the activity compared to 2,2'-azino-bis-(3-ethylbenzthiazoline-6-sulfonic acid)) [Olajuyigbe 2017]; guaiacol + O2 -> ? (98% of the activity compared to 2,2'-azino-bis-(3-ethylbenzthiazoline-6-sulfonic acid)) [Olajuyigbe 2017]; pyrocatechol + O2 -> ? (99% of the activity compared to 2,2'-azino-bis-(3-ethylbenzthiazoline-6-sulfonic acid)) [Olajuyigbe 2017]; syringaldazine + O2 -> ? (90% of the activity compared to 2,2'-azino-bis-(3-ethylbenzthiazoline-6-sulfonic acid)) [Olajuyigbe 2017]
Metals and ions in Sporothrix carnis: Cu2+ (10 mM, 1.3fold activation) [Olajuyigbe 2017]; Mn2+ (10 mM, 2.5fold activation) [Olajuyigbe 2017]
Inhibitors (-) in Sporothrix carnis: 2-mercaptoethanol (1 mM, 23% inhibition) [Olajuyigbe 2017]; Ba2+ (1 mM, 39% inhibition) [Olajuyigbe 2017]; Ca2+ (1 mM, 37% inhibition) [Olajuyigbe 2017]; Cu2+ (1 mM, 48% inhibition) [Olajuyigbe 2017]; EDTA (1 mM, 29% inhibition) [Olajuyigbe 2017]; Hg2+ (1 mM, 46% inhibition) [Olajuyigbe 2017]; Mg2+ (1 mM, 45% inhibition) [Olajuyigbe 2017]; Mn2+ (1 mM, 45% inhibition) [Olajuyigbe 2017]; SDS (1 mM, 27% inhibition) [Olajuyigbe 2017]; Sodium azide (1 mM, 27% inhibition) [Olajuyigbe 2017]; Triton X-100 (1 mM, 35% inhibition) [Olajuyigbe 2017]; Urea (1 mM, 21% inhibition) [Olajuyigbe 2017]
KM in Sporothrix carnis: 0.0316 mM for 2,2'-azino-bis-(3-ethylbenzthiazoline-6-sulfonic acid) (pH 7.5, 30°C) [Olajuyigbe 2017]
Subunits in Sporothrix carnis: x * 56000, SDS-PAGE [Olajuyigbe 2017]
pH optimum in Sporothrix carnis: 7 (substrate: 2,2'-azino-bis-(3-ethylbenzthiazoline-6-sulfonic acid)) [Olajuyigbe 2017]
pH range in Sporothrix carnis: 3-11 (pH 3.0: 93% of maximal activity, pH 11.0: 91% of maximal activity) [Olajuyigbe 2017]
Temperature optimum in Sporothrix carnis: 50 °C (substrate: 2,2'-azino-bis-(3-ethylbenzthiazoline-6-sulfonic acid)) [Olajuyigbe 2017]
Temperature range in Sporothrix carnis: 30-90 °C (30°C: 95% of maximal activity, 90°C: 50% of maximal activity) [Olajuyigbe 2017]
pH stability in Sporothrix carnis: 3-11 (2 h, enzyme retains over 60% of its initial activity) [Olajuyigbe 2017]; 11 (2 h, no loss of activity) [Olajuyigbe 2017]
Thermal stability in Sporothrix carnis: 30 °C (the enzyme retains 94% of its initial activity after 180 min of incubation with 2,2'-azino-bis-(3-ethylbenzthiazoline-6-sulfonic acid) as substrate) [Olajuyigbe 2017]; 40 °C (the enzyme retains 98% of its initial activity after 180 min of incubation with 2,2'-azino-bis-(3-ethylbenzthiazoline-6-sulfonic acid) as substrate) [Olajuyigbe 2017]; 60 °C (the enzyme retains 91% of its initial activity after 180 min of incubation with 2,2'-azino-bis-(3-ethylbenzthiazoline-6-sulfonic acid) as substrate) [Olajuyigbe 2017]; 70 °C (the enzyme retains 84% of its initial activity after 180 min of incubation with 2,2'-azino-bis-(3-ethylbenzthiazoline-6-sulfonic acid) as substrate) [Olajuyigbe 2017]; 80 °C (the enzyme retains 65% of its initial activity after 180 min of incubation with 2,2'-azino-bis-(3-ethylbenzthiazoline-6-sulfonic acid) as substrate) [Olajuyigbe 2017]; 90 °C (the enzyme retains 50% of its initial activity after 180 min of incubation with 2,2'-azino-bis-(3-ethylbenzthiazoline-6-sulfonic acid) as substrate) [Olajuyigbe 2017]
Organic solvents in Sporothrix carnis: Acetone (50% (v/v), preincubation at 30°C for 30 min before addition of substrate, 27% loss of activity) [Olajuyigbe 2017]; acetonitrile (50% (v/v), preincubation at 30°C for 30 min before addition of substrate, 39% loss of activity) [Olajuyigbe 2017]; dimethyl sulfoxide (50% (v/v), preincubation at 30°C for 30 min before addition of substrate, 46% loss of activity) [Olajuyigbe 2017]; dimethylformamide (50% (v/v), preincubation at 30°C for 30 min before addition of substrate, 36% loss of activity) [Olajuyigbe 2017]; Ethanol (50% (v/v), preincubation at 30°C for 30 min before addition of substrate, 34% loss of activity) [Olajuyigbe 2017]; Methanol (50% (v/v), preincubation at 30°C for 30 min before addition of substrate, 29% loss of activity) [Olajuyigbe 2017]

Protein in Rhizoctonia solani: studied in [Shuttleworth 1986, Xu 1998, Wahleithner 1996, Xu 2001, Kulys 2005]
Substrates and products in Rhizoctonia solani: 1-naphthol + O2 -> ? + H2O [Shuttleworth 1986]; 2,4-dichlorophenol + O2 -> ? + H2O [Shuttleworth 1986]; 2,6-dichlorophenol + O2 -> ? + H2O [Shuttleworth 1986]; 2,6-dimethoxyphenol + O2 -> ? + H2O [Shuttleworth 1986]; 2,6-dimethylphenol + O2 -> ? + H2O [Shuttleworth 1986]; 4-chloro-2-methylphenol + O2 -> ? + H2O [Shuttleworth 1986]; guaiacol + O2 -> 6-methoxycyclohexa-2,4-dienone + H2O [Shuttleworth 1986]; m-chlorophenol + O2 -> ? + H2O [Shuttleworth 1986]; m-cresol + O2 -> 6-hydroxy-3-methylcyclohexa-2,4-dienone + H2O [Shuttleworth 1986]; overview [Shuttleworth 1986]; o-chlorophenol + O2 -> ? + H2O [Shuttleworth 1986]; o-cresol + O2 -> 6-hydroxy-2-methylcyclohexa-2,4-dienone + H2O [Shuttleworth 1986]; p-chlorophenol + O2 -> ? + H2O [Shuttleworth 1986]; p-cresol + O2 -> 6-hydroxy-4-methylcyclohexa-2,4-dienone + H2O [Shuttleworth 1986]; p-methoxyphenol + O2 -> ? + H2O [Shuttleworth 1986]; phenol + O2 -> ? + H2O [Shuttleworth 1986]; syringaldazine + O2 -> ? [Wahleithner 1996]; 2,2'-azinobis(3-ethylbenzothiazoline-6-sulfonic acid) + O2 -> ? [Xu 2001]; methyl syringate -> ? + H2O [Xu 2001]; 2,2,6,6-tetramethyl-piperidine-1-oxyl radical + O2 -> ? (i.e. TEMPO, model of synergistic TEMPO and activator PSPX oxidation) [Kulys 2005]
Metals and ions in Rhizoctonia solani: Cu2+ (copper-containing enzyme) [Kulys 2005]
Activators (+) in Rhizoctonia solani: 10-(3-propylsulfonate) phenoxazine (i.e. PSPX, activates 541times, model of synergistic substrate TEMPO and PSPX oxidation) [Kulys 2005]
KM in Rhizoctonia solani: dependency on source of enzyme, pH, inhibition by F- [Xu 2001]; 0.02-0.05 mM for O2 [Xu 2001]; Michaelis-Menten kinetics, laccases copper type I redox potential [Kulys 2005]
Source tissue in Rhizoctonia solani: commercial preparation [Kulys 2005]
Post-translational modification in Rhizoctonia solani: glycoprotein [Xu 2001]
Variants in Rhizoctonia solani: L466V/E467S/A468G (triple mutation: changes in pH optimum, redox potential, Km, kcat and fluoride inhibition) [Xu 1998]; L470F (no significant changes) [Xu 1998]
Subunits in Rhizoctonia solani: dimer (2 * 66000, SDS-PAGE, laccase 4) [Wahleithner 1996]
Molecular weight in Rhizoctonia solani: 66000 Da (2 * 66000, SDS-PAGE, laccase 4) [Wahleithner 1996]; 130000 Da (gel filtration, laccase 4) [Wahleithner 1996]
pH optimum in Rhizoctonia solani: 7 (laccase 4, substrate syringaldazine) [Wahleithner 1996]; 5.5 (assay at) [Kulys 2005]
pH range in Rhizoctonia solani: 4.5-7.3 [Kulys 2005]
Temperature optimum in Rhizoctonia solani: 25 °C (assay at) [Kulys 2005]
Cloning in Rhizoctonia solani: four distinct genes [Wahleithner 1996]
Purification in Rhizoctonia solani: further purification of the commercial preparation by anion exchange chromatography [Kulys 2005]

References:
[Shuttleworth 1986] Shuttleworth, K.L.; Bollag, J.M. Soluble and immobilized laccase as catalysts for the transformation of substituted phenols (1986), Enzyme Microb. Technol., 8, 171-177.
[Xu 1998] Xu, F.; Berka, R.M.; Wahleithner, J.A.; Nelson, B.A.; Shuster, J.R.; Brown, S.H.; Palmer, A.E.; Solomon, E.I. Site-directed mutations in fungal laccase: effect on redox potential, activity and pH profile (1998), Biochem. J., 334, 63-70.
[Wahleithner 1996] Wahleithner, J.A.; Xu, F.; Brown, K.M.; Brown, S.H.; Golightly, E.J.; Halkier, T.; Kauppinen, S.; Pederson, A.; Schneider, P. The identification and characterization of four laccases from the plant pathogenic fungus Rhizoctonia solani (1996), Curr. Genet., 29, 395-403.
[Xu 2001] Xu, F. Dioxygen reactivity of laccase: dependence on laccase source, pH, and anion inhibition (2001), Appl. Biochem. Biotechnol., 95, 125-133.
[Ryan 2003] Ryan, S.; Schnitzhofer, W.; Tzanov, T.; Cavaco-Paulo, A.; Gubitz, G.M. An acid-stable laccase from Sclerotium rolfsii with potential for wool dye decolorization (2003), Enzyme Microb. Technol., 33, 766-774.
[Quaratino 2007] Quaratino, D.; Federici, F.; Petruccioli, M.; Fenice, M.; D'Annibale, A. Production, purification and partial characterisation of a novel laccase from the white-rot fungus Panus tigrinus CBS 577.79 (2007), Antonie van Leeuwenhoek, 91, 57-69.
[Kulys 2005] Kulys, J.; Vidziunaite, R. Kinetics of laccase-catalysed TEMPO oxidation (2005), J. Mol. Catal. B, 37, 79-83.
[Ferraroni 2007] Ferraroni, M.; Myasoedova, N.M.; Schmatchenko, V.; Leontievsky, A.A.; Golovleva, L.A.; Scozzafava, A.; Briganti, F. Crystal structure of a blue laccase from Lentinus tigrinus: evidences for intermediates in the molecular oxygen reductive splitting by multicopper oxidases (2007), BMC Struct. Biol., 7, 60.
[Dittmer 2009] Dittmer, N.T.; Gorman, M.J.; Kanost, M.R. Characterization of endogenous and recombinant forms of laccase-2, a multicopper oxidase from the tobacco hornworm, Manduca sexta (2009), Insect Biochem. Mol. Biol., 39, 596-606.
[Forootanfar 2016] Forootanfar, H.; Faramarzi, M.A. Insights into laccase producing organisms, fermentation states, purification strategies, and biotechnological applications (2016), Biotechnol. Prog., 31, 1443-1463 .
[Jaiswal 2015] Jaiswal, N.; Pandey, V.P.; Dwivedi, U.N. Purification of a thermostable alkaline laccase from papaya (Carica papaya) using affinity chromatography (2015), Int. J. Biol. Macromol., 72, 326-332 .
[Olajuyigbe 2017] Olajuyigbe, F.M.; Fatokun, C.O. Biochemical characterization of an extremely stable pH-versatile laccase from Sporothrix carnis CPF-05 (2017), Int. J. Biol. Macromol., 94, 535-543 .
[Jaiswal 2014] Jaiswal, N.; Pandey, V.; Dwivedi, U. Purification of a thermostable laccase from Leucaena leucocephala using a copper alginate entrapment approach and the application of the laccase in dye decolorization (2014), Process Biochem., 49, 1196-1204 .
[Khatami 2022] Khatami, S.H.; Vakili, O.; Movahedpour, A.; Ghesmati, Z.; Ghasemi, H.; Taheri-Anganeh, M. Laccase Various types and applications (2022), Biotechnol. Appl. Biochem., FEHLT, 0000 .
[Guan 2018] Guan, Z.B.; Luo, Q.; Wang, H.R.; Chen, Y.; Liao, X.R. Bacterial laccases promising biological green tools for industrial applications (2018), Cell. Mol. Life Sci., 75, 3569-3592 .
[Wang 2020] Wang, H.; Huang, L.; Li, Y.; Ma, J.; Wang, S.; Zhang, Y.; Ge, X.; Wang, N.; Lu, F.; Liu, Y. Characterization and application of a novel laccase derived from Bacillus amyloliquefaciens (2020), Int. J. Biol. Macromol., 150, 982-990 .